Pathway figure: Evolving Treatment of Advanced Hepatocellular Carcinoma in the Asia–Pacific Region: A Review and Multidisciplinary Expert Opinion
Paper: Evolving Treatment of Advanced Hepatocellular Carcinoma in the Asia–Pacific Region: A Review and Multidisciplinary Expert Opinion. Sadahisa Ogasawara, et al. Cancers (Basel). 2021 Jun;13(11):2626. PMC8197840, F1
Text mining of the figure suggests these Homo sapiens genes: HLA-C, TRBV20OR9-2, TRA, TRB, TRD, TRG, PDCD1, RPL17, SNCA, SPATA2, CD274, CTLA4

Caption: Mechanism of action of immune checkpoint inhibitors (antibodies that target CTLA4, PD1, or PDL1) in the HCC tumour microenvironment, where chronic inflammation and cirrhosis lead to immune exhaustion. Exhausted T cells have a reduced capacity to produce cytokines, to proliferate, and to kill tumour cells; tumour growth is facilitated by blockade of signalling resulting from interaction of the T-cell receptor (TCR) with the major histocompatibility complex (MHC). Key actionable drivers of immune exhaustion in HCC are the PD1–PDL1 pathway and CTLA4 signalling, and blockade of these pathways (i.e., immune checkpoint inhibition) enhances the immune reaction against the tumour cells [,]. (Adapted from Giannini et al. 2019 [].)
